Organism: Shigella sonnei (strain Ss046)

Sub-pathway: S-adenosylmethioninamine from S-adenosyl-L-methionine
Step 1 of 1: S-adenosylmethionine decarboxylase proenzyme, gene speD (SSON_0128), UniProt Q3Z5P0, EC 4.1.1.50
  S-adenosyl-L-methionine + H(+) = S-adenosyl 3-(methylsulfanyl)propylamine + CO2 [RHEA:15981]
  Cofactors: pyruvate
  Evidence for the pathway: by sequence model

Pathway: S-adenosylmethioninamine biosynthesis (amine and polyamine biosynthesis) in Shigella sonnei (strain Ss046).
